Manganese
Ovis aries, Comparative Toxicogenomics Database, MeSH D008345

Interactions in context:
- Manganese inhibits the reaction [12-HPETE inhibits the reaction [Sodium Salicylate results in decreased activity of PTGS1 protein]] (PMID 12538810)
